Text mining of the figure suggests these Homo sapiens genes: H6PD

Caption: Pentose phosphate pathway (KEGG). Pentose phosphate pathway from the KEGG database (http://www.kegg.jp/kegg/pathway/map/map00030.html), reference image.
Paper: Conversion of KEGG metabolic pathways to SBGN maps including automatic layout. Tobias Czauderna, et al. BMC Bioinformatics. 2013;14:250-250. PMC3765910, F3
Pathway figure: Pentose phosphate pathway (KEGG)
